Candidate Homo sapiens genes, from OCR of the figure and alias matching: ESR2, CHEK1, NCF1, CYBB

Caption: Schematic illustration of Ro inhibiting autophagic flux and sensitizing chemoresistant esophageal cancer cells to 5-Fu-induced cell death. Upon 5-Fu treatment, autophagy is activated to serve as a prosurvival function partly through the selective degradation of CHEK1 to assure timely release of cell cycle arrest after DNA repair. When the fusion process of autophagosome and lysosome is blocked by Ro via the ESR2-NCF1-ROS pathway, high level of CHEK1 persists, leading to accumulation of DNA damage and aberrant cell cycle arrest at G2/M phase. Genes important for DNA replication are also downregulated by Ro. As a consequence, 5-Fu-mediated cell death is enhanced by Ro in a apoptosis-independent and autophagy-associated manner.
Paper: Inhibition of autophagosome-lysosome fusion by ginsenoside Ro via the ESR2-NCF1-ROS pathway sensitizes esophageal cancer cells to 5-fluorouracil-induced cell death via the CHEK1-mediated DNA damage checkpoint. Kai Zheng, et al. Autophagy. 2016;12(9):1593-1613. PMC5082787, F10
Pathway figure: Schematic illustration of Ro inhibiting autophagic flux and sensitizing chemoresistant esophageal cancer cells to 5-Fu-induced cell death
